Organism: Homo sapiens
Source: CORUM
Cell line: E. coli
Purification: gst pull down
Reference: PMID 14976183

Subunits (2):
- CHRM1 (cholinergic receptor muscarinic 1): Muscarinic acetylcholine receptor M1
- RGS2 (regulator of G protein signaling 2): Regulator of G-protein signaling 2

Complex: CHRM1-RGS2 complex
RGS proteins serve as GTPase-activating proteins and/or effector antagonists to modulate Galpha signaling events. RGS2 binds directly to the third intracellular (i3) loop of the G(q/11)-coupled M1 muscarinic cholinergic receptor (M1 mAChR; M1i3). When expressed in cells, RGS2 and M1 mAChR co-localize to the plasma membrane. RGS2 potently inhibits M1 mAChR-mediated phosphoinositide hydrolysis in cell membranes by acting as an effector antagonist (PMID: 14976183).
Synonyms: M1 mAChR-RGS2 complex
Functions: plasma membrane; G protein-coupled receptor signaling pathway; G protein-coupled acetylcholine receptor signaling pathway; regulation of G protein-coupled receptor signaling pathway
